Curated chemical-gene interactions, Comparative Toxicogenomics Database
Organism: Homo sapiens

Effects on cell and tissue processes:
- the compound results in decreased histone H3-K9 dimethylation, in Breast, Cell Line, Tumor (PMID 21780790)

Compound: N-(1-(cyclohexylmethyl)piperidin-4-yl)-2-(4-isopropyl-1,4-diazepan-1-yl)-6-methoxy-7-(3-(piperidin-1-yl)propoxy)quinazolin-4-amine (MeSH C562048)
